Pathway figure: Regulatory networks of the Hippo signaling pathway in cancer development
Paper: The regulatory networks of the Hippo signaling pathway in cancer development. Maonan Wang, et al. J Cancer. 2021;12(20):6216-6230. PMC8425214, F3
Candidate Homo sapiens genes, from OCR of the figure and alias matching: LATS1, MST1, RUNX2, SRC, TBK1, MAVS

Caption: The downstream regulatory network of the Hippo signaling pathway. After YAP enters the nucleus, it needs to be combined with other proteins to form a complex before it could regulate transcription. After that, it could inhibit the transcription of peroxisome proliferator activated receptor (PPAR), creatine kinase (MCK), non-receptor tyrosine kinase (Src) and stimulator of interferon response cGAMP interactor 1 (STING). It could also promote the transcription of Cyclin E, epidermal growth factor (EGF), Connective tissue growth factor (CTGF), cellular communication network factor 1 (CCN1) and Drosophila melanogaster (DLAP1).
